Organism: Bos taurus
Type: enzyme
EC: 3.1.1.-
General function: Involved in 3'-5' exonuclease activity
Specific function: Nuclease involved in single-strand and double-strand DNA break repair. Recruited to sites of DNA damage through interaction with poly(ADP-ribose), a polymeric post-translational modification synthesized transiently at sites of chromosomal damage to accelerate DNA strand break repair reactions. Displays apurinic-apyrimidinic (AP) endonuclease and 3'-5' exonuclease activities in vitro. Also able to introduce nicks at hydroxyuracil and other types of pyrimidine base damage (By similarity).

Associated metabolites:
Sucrose; Zinc

Protein: Aprataxin and PNK-like factor (gene APLF, UniProt A0JNH9, BMDBP00825)